SCP2 (sterol carrier protein 2)
Signalling relations curated in SPIKE. Organism: Homo sapiens.

- Upstream: FOXO3 activates (+) SCP2 by transcription regulation [van der Horst 2007, PMID 17522590]
- Upstream: FOXO1 activates (+) SCP2 by transcription regulation [Dansen 2004, PMID 14563822]
- Interacts with: CAV1 (IP) [PMID 16189514]; CBX3 (IP) [PMID 16713569]; CAV2 [PMID 15182174]; ACOX1 (IP) [PMID 16189514]; EPB41 (Y2H) [PMID 17145710, 17353931]; ACAA2 (IP) [PMID 16189514]